7-cyano-7-deazaguanine biosynthesis in Helicobacter pylori (strain J99 / ATCC 700824) (Campylobacter pylori J99)

Class: Purine metabolism

Member: 7-cyano-7-deazaguanine synthase, gene queC (jhp_0582), UniProt Q9ZLJ7, EC 6.3.4.20
  7-carboxy-7-carbaguanine + NH4(+) + 2 ATP => 7-cyano-7-carbaguanine + 2 AMP + 2 diphosphate + 2 H(+) [RHEA:27982]
  7-carboxy-7-carbaguanine + ATP + H(+) => 7-carboxyadenylyl-7-carbaguanine + diphosphate [RHEA:85175]
  7-carboxyadenylyl-7-carbaguanine + NH4(+) => 7-amido-7-carbaguanine + AMP + 2 H(+) [RHEA:85179]
  7-amido-7-carbaguanine + ATP => 7-iminomethyladenylyl-7-carbaguanine + diphosphate [RHEA:85183]
  7-iminomethyladenylyl-7-carbaguanine => 7-cyano-7-carbaguanine + AMP + H(+) [RHEA:85187]
  Cofactors: Zn(2+)
  Function: Catalyzes the ATP-dependent conversion of 7-carboxy-7-deazaguanine (CDG) to 7-cyano-7-deazaguanine (preQ(0)).
  Evidence for the pathway: by sequence model
Member: 6-carboxy-5,6,7,8-tetrahydropterin synthase, gene queD (jhp_0867), UniProt Q9ZKR8, EC 4.1.2.50
  7,8-dihydroneopterin 3'-triphosphate + H2O => 6-carboxy-5,6,7,8-tetrahydropterin + triphosphate + acetaldehyde + 2 H(+) [RHEA:27966]
  Cofactors: Zn(2+)
  Evidence for the pathway: by similarity
